# T-box(Phe) regulon

Organism: Streptococcus mutans UA159
Source: RegPrecise 3
Regulator type: RNA regulatory element
Size: 3 genes in 1 operons
Method: comparative genomics reconstruction; positions are relative to the first gene's start codon

Regulated operons:
Operon pheS-paiA-pheT
  Element: TAAAAGTCTATGAGA... at -232 (score 50.8)
  pheS (SMU.1512): Phenylalanyl-tRNA synthetase alpha chain (EC 6.1.1.20)
  paiA (SMU.1511c): acetyltransferase, GNAT family
  pheT (SMU.1510): Phenylalanyl-tRNA synthetase beta chain (EC 6.1.1.20)

Biological process: Amino acid metabolism
Effector: Phe-tRNA
Regulator family: RF00230
Regulog: T-box(Phe) - Streptococcaceae
